Relations of Homo sapiens UBP1 in Comparative Toxicogenomics Database, through Pathway Commons

UBP1 is affected by Arsenic [PMID 25304211]; Arsenic Trioxide [PMID 20458559]; acrolein [PMID 32699268]; alpha-pinene [PMID 32699268]; amosite asbestos [PMID 29626692]; aristolochic acid A [PMID 33212167]; benzo[a]pyrene [PMID 27901495]; benzo[a]pyrene diol epoxide I [PMID 19150397]; bisphenol A [PMID 25047013]; caffeine [PMID 35688186]; crocidolite asbestos [PMID 29626692]; cyclosporin A [PMID 25562108, 27989131]; geraniol [PMID 27683099]; hydrogen peroxide [PMID 20044591]; ozone [PMID 32699268, 35430440]; valproic acid [PMID 23179753, 29154799]; volatile organic compound [PMID 32699268].